MNXR204463: reaction in the MetaNetX namespace

Reaction: 2 S-adenosyl-L-homocysteine + CO2 + cobalt-precorrin 8 + 2 H(+) = 2 S-adenosyl-L-methionine + cobalt-dihydro-precorrin 6
Mass and charge balanced.

The same reaction in each source database:
- VMH CPC6MT: 2 S-Adenosyl-L-methionine + cobalt-dihydro-precorrin 6 => h + Carbon dioxide + 2 S-Adenosyl-L-homocysteine + cobalt-precorrin 8
